Alpha-mangostin induces apoptosis through activation of reactive oxygen species and ASK1/p38 signaling pathway in cervical cancer cells
Alpha-mangostin induces apoptosis through activation of reactive oxygen species and ASK1/p38 signaling pathway in cervical cancer cells. Chien-Hsing Lee, et al. Oncotarget. 2017 Jul 18;8(29):47425-47439. PMC5564576, Figure 8

The scheme illustrates the proposed mechanism of α-mangostin-induced apoptosis in cervical cancer. Alpha-mangostin enhances ROS content to activate ASK/p38 signaling pathway and damage the integrity of mitochondria, including loss of MMP, increase of Bax and cytochrome C release, and decrease of Bcl-2, leading to activation of caspase-9/caspase-3 cascade and induction of apoptosis in cervical cancer cells.
